TMC2: pathway-derived functional interactions
Reactome functional interaction network. Organism: Homo sapiens.

- TMC2 is acted on by [activation] OTOG, OTOGL, STRC.
- TMC2 is functionally linked, without direction, to [same complex] CAPZA1, CAPZA2, CAPZB, CASK, CDH23, CIB2, CLIC5, EPB41L1, EPB41L3, EPS8, EPS8L2, ESPN, ESPNL, EZR, FSCN2, GRXCR1, GRXCR2, GSN, LHFPL5, MPP1, MSN, MYH9, MYO15A, MYO1C, MYO3A, MYO3B, MYO7A, PCDH15, PJVK, PLS1, RDX, RIPOR2, SPTAN1, SPTBN1, TMIE, TPRN, TRIOBP, TWF1, TWF2, USH1C, USH1G, WHRN, XIRP2.